Organism: Bos taurus

Pathways
De Novo Triacylglycerol Biosynthesis TG(16:0/18:1(9Z)/22:5(7Z,10Z,13Z,16Z,19Z)) (SMP0073987); De Novo Triacylglycerol Biosynthesis TG(16:0/18:1(9Z)/22:6(4Z,7Z,10Z,13Z,16Z,19Z)) (SMP0073988); De Novo Triacylglycerol Biosynthesis TG(16:0/18:1(9Z)/24:0) (SMP0073989); De Novo Triacylglycerol Biosynthesis TG(16:0/18:1(9Z)/24:1(15Z)) (SMP0073990); De Novo Triacylglycerol Biosynthesis TG(16:0/18:2(9Z,12Z)/18:2(9Z,12Z)) (SMP0073991); De Novo Triacylglycerol Biosynthesis TG(16:0/18:2(9Z,12Z)/18:3(6Z,9Z,12Z)) (SMP0073992); De Novo Triacylglycerol Biosynthesis TG(16:0/18:2(9Z,12Z)/18:3(9Z,12Z,15Z)) (SMP0073993); De Novo Triacylglycerol Biosynthesis TG(16:0/18:2(9Z,12Z)/18:4(6Z,9Z,12Z,15Z)) (SMP0073994); De Novo Triacylglycerol Biosynthesis TG(16:0/18:2(9Z,12Z)/20:0) (SMP0073995); De Novo Triacylglycerol Biosynthesis TG(16:0/18:2(9Z,12Z)/20:1(11Z)) (SMP0073996); De Novo Triacylglycerol Biosynthesis TG(16:0/18:2(9Z,12Z)/20:2(11Z,14Z)) (SMP0073997); De Novo Triacylglycerol Biosynthesis TG(16:0/18:2(9Z,12Z)/20:3(5Z,8Z,11Z)) (SMP0073998); De Novo Triacylglycerol Biosynthesis TG(16:0/18:2(9Z,12Z)/20:3(8Z,11Z,14Z)) (SMP0073999); De Novo Triacylglycerol Biosynthesis TG(16:0/18:2(9Z,12Z)/20:4(5Z,8Z,11Z,14Z)) (SMP0074000); De Novo Triacylglycerol Biosynthesis TG(16:0/18:2(9Z,12Z)/20:4(8Z,11Z,14Z,17Z)) (SMP0074001); De Novo Triacylglycerol Biosynthesis TG(16:0/18:2(9Z,12Z)/20:5(5Z,8Z,11Z,14Z,17Z)) (SMP0074002); De Novo Triacylglycerol Biosynthesis TG(16:0/18:2(9Z,12Z)/22:0) (SMP0074003); De Novo Triacylglycerol Biosynthesis TG(16:0/18:2(9Z,12Z)/22:1(13Z)) (SMP0074004); De Novo Triacylglycerol Biosynthesis TG(16:0/18:2(9Z,12Z)/22:2(13Z,16Z)) (SMP0074005); De Novo Triacylglycerol Biosynthesis TG(16:0/18:2(9Z,12Z)/22:4(7Z,10Z,13Z,16Z)) (SMP0074006); De Novo Triacylglycerol Biosynthesis TG(16:0/18:2(9Z,12Z)/22:5(4Z,7Z,10Z,13Z,16Z)) (SMP0074007); De Novo Triacylglycerol Biosynthesis TG(16:0/18:2(9Z,12Z)/22:5(7Z,10Z,13Z,16Z,19Z)) (SMP0074008); De Novo Triacylglycerol Biosynthesis TG(16:0/18:2(9Z,12Z)/22:6(4Z,7Z,10Z,13Z,16Z,19Z)) (SMP0074009); De Novo Triacylglycerol Biosynthesis TG(16:0/18:2(9Z,12Z)/24:0) (SMP0074010); De Novo Triacylglycerol Biosynthesis TG(16:0/18:2(9Z,12Z)/24:1(15Z)) (SMP0074011); De Novo Triacylglycerol Biosynthesis TG(16:0/18:3(6Z,9Z,12Z)/18:3(6Z,9Z,12Z)) (SMP0074012); De Novo Triacylglycerol Biosynthesis TG(16:0/18:3(6Z,9Z,12Z)/18:3(9Z,12Z,15Z)) (SMP0074013); De Novo Triacylglycerol Biosynthesis TG(16:0/18:3(6Z,9Z,12Z)/18:4(6Z,9Z,12Z,15Z)) (SMP0074014); De Novo Triacylglycerol Biosynthesis TG(16:0/18:3(6Z,9Z,12Z)/20:0) (SMP0074015); De Novo Triacylglycerol Biosynthesis TG(16:0/18:3(6Z,9Z,12Z)/20:1(11Z)) (SMP0074016); De Novo Triacylglycerol Biosynthesis TG(16:0/18:3(6Z,9Z,12Z)/20:2(11Z,14Z)) (SMP0074017); De Novo Triacylglycerol Biosynthesis TG(16:0/18:3(6Z,9Z,12Z)/20:3(5Z,8Z,11Z)) (SMP0074018); De Novo Triacylglycerol Biosynthesis TG(16:0/18:3(6Z,9Z,12Z)/20:3(8Z,11Z,14Z)) (SMP0074019); De Novo Triacylglycerol Biosynthesis TG(16:0/18:3(6Z,9Z,12Z)/20:4(5Z,8Z,11Z,14Z)) (SMP0074020); De Novo Triacylglycerol Biosynthesis TG(16:0/18:3(6Z,9Z,12Z)/20:4(8Z,11Z,14Z,17Z)) (SMP0074021); De Novo Triacylglycerol Biosynthesis TG(16:0/18:3(6Z,9Z,12Z)/20:5(5Z,8Z,11Z,14Z,17Z)) (SMP0074022); De Novo Triacylglycerol Biosynthesis TG(16:0/18:3(6Z,9Z,12Z)/22:0) (SMP0074023); De Novo Triacylglycerol Biosynthesis TG(16:0/18:3(6Z,9Z,12Z)/22:1(13Z)) (SMP0074024); De Novo Triacylglycerol Biosynthesis TG(16:0/18:3(6Z,9Z,12Z)/22:2(13Z,16Z)) (SMP0074025); De Novo Triacylglycerol Biosynthesis TG(16:0/18:3(6Z,9Z,12Z)/22:4(7Z,10Z,13Z,16Z)) (SMP0074026); De Novo Triacylglycerol Biosynthesis TG(16:0/18:3(6Z,9Z,12Z)/22:5(4Z,7Z,10Z,13Z,16Z)) (SMP0074027); De Novo Triacylglycerol Biosynthesis TG(16:0/18:3(6Z,9Z,12Z)/22:5(7Z,10Z,13Z,16Z,19Z)) (SMP0074028); De Novo Triacylglycerol Biosynthesis TG(16:0/18:3(6Z,9Z,12Z)/22:6(4Z,7Z,10Z,13Z,16Z,19Z)) (SMP0074029); De Novo Triacylglycerol Biosynthesis TG(16:0/18:3(6Z,9Z,12Z)/24:0) (SMP0074030); De Novo Triacylglycerol Biosynthesis TG(16:0/18:3(6Z,9Z,12Z)/24:1(15Z)) (SMP0074031); De Novo Triacylglycerol Biosynthesis TG(16:0/18:3(9Z,12Z,15Z)/18:3(9Z,12Z,15Z)) (SMP0074032); De Novo Triacylglycerol Biosynthesis TG(16:0/18:3(9Z,12Z,15Z)/18:4(6Z,9Z,12Z,15Z)) (SMP0074033); De Novo Triacylglycerol Biosynthesis TG(16:0/18:3(9Z,12Z,15Z)/20:0) (SMP0074034); De Novo Triacylglycerol Biosynthesis TG(16:0/18:3(9Z,12Z,15Z)/20:1(11Z)) (SMP0074035); De Novo Triacylglycerol Biosynthesis TG(16:0/18:3(9Z,12Z,15Z)/20:2(11Z,14Z)) (SMP0074036); De Novo Triacylglycerol Biosynthesis TG(16:0/18:3(9Z,12Z,15Z)/20:3(5Z,8Z,11Z)) (SMP0074037); De Novo Triacylglycerol Biosynthesis TG(16:0/18:3(9Z,12Z,15Z)/20:3(8Z,11Z,14Z)) (SMP0074038); De Novo Triacylglycerol Biosynthesis TG(16:0/18:3(9Z,12Z,15Z)/20:4(5Z,8Z,11Z,14Z)) (SMP0074039); De Novo Triacylglycerol Biosynthesis TG(16:0/18:3(9Z,12Z,15Z)/20:4(8Z,11Z,14Z,17Z)) (SMP0074040); De Novo Triacylglycerol Biosynthesis TG(16:0/18:3(9Z,12Z,15Z)/20:5(5Z,8Z,11Z,14Z,17Z)) (SMP0074041); De Novo Triacylglycerol Biosynthesis TG(16:0/18:3(9Z,12Z,15Z)/22:0) (SMP0074042); De Novo Triacylglycerol Biosynthesis TG(16:0/18:3(9Z,12Z,15Z)/22:1(13Z)) (SMP0074043); De Novo Triacylglycerol Biosynthesis TG(16:0/18:3(9Z,12Z,15Z)/22:2(13Z,16Z)) (SMP0074044); De Novo Triacylglycerol Biosynthesis TG(16:0/18:3(9Z,12Z,15Z)/22:4(7Z,10Z,13Z,16Z)) (SMP0074045); De Novo Triacylglycerol Biosynthesis TG(16:0/18:3(9Z,12Z,15Z)/22:5(4Z,7Z,10Z,13Z,16Z)) (SMP0074046); De Novo Triacylglycerol Biosynthesis TG(16:0/18:3(9Z,12Z,15Z)/22:5(7Z,10Z,13Z,16Z,19Z)) (SMP0074047); De Novo Triacylglycerol Biosynthesis TG(16:0/18:3(9Z,12Z,15Z)/22:6(4Z,7Z,10Z,13Z,16Z,19Z)) (SMP0074048); De Novo Triacylglycerol Biosynthesis TG(16:0/18:3(9Z,12Z,15Z)/24:0) (SMP0074049); De Novo Triacylglycerol Biosynthesis TG(16:0/18:3(9Z,12Z,15Z)/24:1(15Z)) (SMP0074050); De Novo Triacylglycerol Biosynthesis TG(16:0/18:4(6Z,9Z,12Z,15Z)/18:4(6Z,9Z,12Z,15Z)) (SMP0074051); De Novo Triacylglycerol Biosynthesis TG(16:0/18:4(6Z,9Z,12Z,15Z)/20:0) (SMP0074052); De Novo Triacylglycerol Biosynthesis TG(16:0/18:4(6Z,9Z,12Z,15Z)/20:1(11Z)) (SMP0074053); De Novo Triacylglycerol Biosynthesis TG(16:0/18:4(6Z,9Z,12Z,15Z)/20:2(11Z,14Z)) (SMP0074054); De Novo Triacylglycerol Biosynthesis TG(16:0/18:4(6Z,9Z,12Z,15Z)/20:3(5Z,8Z,11Z)) (SMP0074055); De Novo Triacylglycerol Biosynthesis TG(16:0/18:4(6Z,9Z,12Z,15Z)/20:3(8Z,11Z,14Z)) (SMP0074056); De Novo Triacylglycerol Biosynthesis TG(16:0/18:4(6Z,9Z,12Z,15Z)/20:4(5Z,8Z,11Z,14Z)) (SMP0074057); De Novo Triacylglycerol Biosynthesis TG(16:0/18:4(6Z,9Z,12Z,15Z)/20:4(8Z,11Z,14Z,17Z)) (SMP0074058); De Novo Triacylglycerol Biosynthesis TG(16:0/18:4(6Z,9Z,12Z,15Z)/20:5(5Z,8Z,11Z,14Z,17Z)) (SMP0074059); De Novo Triacylglycerol Biosynthesis TG(16:0/18:4(6Z,9Z,12Z,15Z)/22:0) (SMP0074060); De Novo Triacylglycerol Biosynthesis TG(16:0/18:4(6Z,9Z,12Z,15Z)/22:1(13Z)) (SMP0074061); De Novo Triacylglycerol Biosynthesis TG(16:0/18:4(6Z,9Z,12Z,15Z)/22:2(13Z,16Z)) (SMP0074062); De Novo Triacylglycerol Biosynthesis TG(16:0/18:4(6Z,9Z,12Z,15Z)/22:4(7Z,10Z,13Z,16Z)) (SMP0074063); De Novo Triacylglycerol Biosynthesis TG(16:0/18:4(6Z,9Z,12Z,15Z)/22:5(4Z,7Z,10Z,13Z,16Z)) (SMP0074064); De Novo Triacylglycerol Biosynthesis TG(16:0/18:4(6Z,9Z,12Z,15Z)/22:5(7Z,10Z,13Z,16Z,19Z)) (SMP0074065); De Novo Triacylglycerol Biosynthesis TG(16:0/18:4(6Z,9Z,12Z,15Z)/22:6(4Z,7Z,10Z,13Z,16Z,19Z)) (SMP0074066); De Novo Triacylglycerol Biosynthesis TG(16:0/18:4(6Z,9Z,12Z,15Z)/24:0) (SMP0074067); De Novo Triacylglycerol Biosynthesis TG(16:0/18:4(6Z,9Z,12Z,15Z)/24:1(15Z)) (SMP0074068); De Novo Triacylglycerol Biosynthesis TG(16:0/20:0/20:0) (SMP0074069); De Novo Triacylglycerol Biosynthesis TG(16:0/20:0/20:1(11Z)) (SMP0074070); De Novo Triacylglycerol Biosynthesis TG(16:0/20:0/20:2(11Z,14Z)) (SMP0074071); De Novo Triacylglycerol Biosynthesis TG(16:0/20:0/20:3(5Z,8Z,11Z)) (SMP0074072); De Novo Triacylglycerol Biosynthesis TG(16:0/20:0/20:3(8Z,11Z,14Z)) (SMP0074073); De Novo Triacylglycerol Biosynthesis TG(16:0/20:0/20:4(5Z,8Z,11Z,14Z)) (SMP0074074); De Novo Triacylglycerol Biosynthesis TG(16:0/20:0/20:4(8Z,11Z,14Z,17Z)) (SMP0074075); De Novo Triacylglycerol Biosynthesis TG(16:0/20:0/20:5(5Z,8Z,11Z,14Z,17Z)) (SMP0074076); De Novo Triacylglycerol Biosynthesis TG(16:0/20:0/22:0) (SMP0074077); De Novo Triacylglycerol Biosynthesis TG(16:0/20:0/22:1(13Z)) (SMP0074078); De Novo Triacylglycerol Biosynthesis TG(16:0/20:0/22:2(13Z,16Z)) (SMP0074079); De Novo Triacylglycerol Biosynthesis TG(16:0/20:0/22:4(7Z,10Z,13Z,16Z)) (SMP0074080); De Novo Triacylglycerol Biosynthesis TG(16:0/20:0/22:5(4Z,7Z,10Z,13Z,16Z)) (SMP0074081); De Novo Triacylglycerol Biosynthesis TG(16:0/20:0/22:5(7Z,10Z,13Z,16Z,19Z)) (SMP0074082); De Novo Triacylglycerol Biosynthesis TG(16:0/20:0/22:6(4Z,7Z,10Z,13Z,16Z,19Z)) (SMP0074083); De Novo Triacylglycerol Biosynthesis TG(16:0/20:0/24:0) (SMP0074084); De Novo Triacylglycerol Biosynthesis TG(16:0/20:0/24:1(15Z)) (SMP0074085); De Novo Triacylglycerol Biosynthesis TG(16:0/20:1(11Z)/20:1(11Z)) (SMP0074086); De Novo Triacylglycerol Biosynthesis TG(16:0/20:1(11Z)/20:2(11Z,14Z)) (SMP0074087); De Novo Triacylglycerol Biosynthesis TG(16:0/20:1(11Z)/20:3(5Z,8Z,11Z)) (SMP0074088); De Novo Triacylglycerol Biosynthesis TG(16:0/20:1(11Z)/20:3(8Z,11Z,14Z)) (SMP0074089); De Novo Triacylglycerol Biosynthesis TG(16:0/20:1(11Z)/20:4(5Z,8Z,11Z,14Z)) (SMP0074090); De Novo Triacylglycerol Biosynthesis TG(16:0/20:1(11Z)/20:4(8Z,11Z,14Z,17Z)) (SMP0074091); De Novo Triacylglycerol Biosynthesis TG(16:0/20:1(11Z)/20:5(5Z,8Z,11Z,14Z,17Z)) (SMP0074092); De Novo Triacylglycerol Biosynthesis TG(16:0/20:1(11Z)/22:0) (SMP0074093); De Novo Triacylglycerol Biosynthesis TG(16:0/20:1(11Z)/22:1(13Z)) (SMP0074094); De Novo Triacylglycerol Biosynthesis TG(16:0/20:1(11Z)/22:2(13Z,16Z)) (SMP0074095); De Novo Triacylglycerol Biosynthesis TG(16:0/20:1(11Z)/22:4(7Z,10Z,13Z,16Z)) (SMP0074096); De Novo Triacylglycerol Biosynthesis TG(16:0/20:1(11Z)/22:5(4Z,7Z,10Z,13Z,16Z)) (SMP0074097); De Novo Triacylglycerol Biosynthesis TG(16:0/20:1(11Z)/22:5(7Z,10Z,13Z,16Z,19Z)) (SMP0074098); De Novo Triacylglycerol Biosynthesis TG(16:0/20:1(11Z)/22:6(4Z,7Z,10Z,13Z,16Z,19Z)) (SMP0074099); De Novo Triacylglycerol Biosynthesis TG(16:0/20:1(11Z)/24:0) (SMP0074100); De Novo Triacylglycerol Biosynthesis TG(16:0/20:1(11Z)/24:1(15Z)) (SMP0074101); De Novo Triacylglycerol Biosynthesis TG(16:0/20:2(11Z,14Z)/20:2(11Z,14Z)) (SMP0074102); De Novo Triacylglycerol Biosynthesis TG(16:0/20:2(11Z,14Z)/20:3(5Z,8Z,11Z)) (SMP0074103); De Novo Triacylglycerol Biosynthesis TG(16:0/20:2(11Z,14Z)/20:3(8Z,11Z,14Z)) (SMP0074104); De Novo Triacylglycerol Biosynthesis TG(16:0/20:2(11Z,14Z)/20:4(5Z,8Z,11Z,14Z)) (SMP0074105); De Novo Triacylglycerol Biosynthesis TG(16:0/20:2(11Z,14Z)/20:4(8Z,11Z,14Z,17Z)) (SMP0074106); De Novo Triacylglycerol Biosynthesis TG(16:0/20:2(11Z,14Z)/20:5(5Z,8Z,11Z,14Z,17Z)) (SMP0074107); De Novo Triacylglycerol Biosynthesis TG(16:0/20:2(11Z,14Z)/22:0) (SMP0074108); De Novo Triacylglycerol Biosynthesis TG(16:0/20:2(11Z,14Z)/22:1(13Z)) (SMP0074109); De Novo Triacylglycerol Biosynthesis TG(16:0/20:2(11Z,14Z)/22:2(13Z,16Z)) (SMP0074110); De Novo Triacylglycerol Biosynthesis TG(16:0/20:2(11Z,14Z)/22:4(7Z,10Z,13Z,16Z)) (SMP0074111); De Novo Triacylglycerol Biosynthesis TG(16:0/20:2(11Z,14Z)/22:5(4Z,7Z,10Z,13Z,16Z)) (SMP0074112); De Novo Triacylglycerol Biosynthesis TG(16:0/20:2(11Z,14Z)/22:5(7Z,10Z,13Z,16Z,19Z)) (SMP0074113); De Novo Triacylglycerol Biosynthesis TG(16:0/20:2(11Z,14Z)/22:6(4Z,7Z,10Z,13Z,16Z,19Z)) (SMP0074114); De Novo Triacylglycerol Biosynthesis TG(16:0/20:2(11Z,14Z)/24:0) (SMP0074115); De Novo Triacylglycerol Biosynthesis TG(16:0/20:2(11Z,14Z)/24:1(15Z)) (SMP0074116); De Novo Triacylglycerol Biosynthesis TG(16:0/20:3(5Z,8Z,11Z)/20:3(5Z,8Z,11Z)) (SMP0074117); De Novo Triacylglycerol Biosynthesis TG(16:0/20:3(5Z,8Z,11Z)/20:3(8Z,11Z,14Z)) (SMP0074118); De Novo Triacylglycerol Biosynthesis TG(16:0/20:3(5Z,8Z,11Z)/20:4(5Z,8Z,11Z,14Z)) (SMP0074119); De Novo Triacylglycerol Biosynthesis TG(16:0/20:3(5Z,8Z,11Z)/20:4(8Z,11Z,14Z,17Z)) (SMP0074120); De Novo Triacylglycerol Biosynthesis TG(16:0/20:3(5Z,8Z,11Z)/20:5(5Z,8Z,11Z,14Z,17Z)) (SMP0074121); De Novo Triacylglycerol Biosynthesis TG(16:0/20:3(5Z,8Z,11Z)/22:0) (SMP0074122); De Novo Triacylglycerol Biosynthesis TG(16:0/20:3(5Z,8Z,11Z)/22:1(13Z)) (SMP0074123); De Novo Triacylglycerol Biosynthesis TG(16:0/20:3(5Z,8Z,11Z)/22:2(13Z,16Z)) (SMP0074124); De Novo Triacylglycerol Biosynthesis TG(16:0/20:3(5Z,8Z,11Z)/22:4(7Z,10Z,13Z,16Z)) (SMP0074125); De Novo Triacylglycerol Biosynthesis TG(16:0/20:3(5Z,8Z,11Z)/22:5(4Z,7Z,10Z,13Z,16Z)) (SMP0074126); De Novo Triacylglycerol Biosynthesis TG(16:0/20:3(5Z,8Z,11Z)/22:5(7Z,10Z,13Z,16Z,19Z)) (SMP0074127); De Novo Triacylglycerol Biosynthesis TG(16:0/20:3(5Z,8Z,11Z)/22:6(4Z,7Z,10Z,13Z,16Z,19Z)) (SMP0074128); De Novo Triacylglycerol Biosynthesis TG(16:0/20:3(5Z,8Z,11Z)/24:0) (SMP0074129); De Novo Triacylglycerol Biosynthesis TG(16:0/20:3(5Z,8Z,11Z)/24:1(15Z)) (SMP0074130); De Novo Triacylglycerol Biosynthesis TG(16:0/20:3(8Z,11Z,14Z)/20:3(8Z,11Z,14Z)) (SMP0074131); De Novo Triacylglycerol Biosynthesis TG(16:0/20:3(8Z,11Z,14Z)/20:4(5Z,8Z,11Z,14Z)) (SMP0074132); De Novo Triacylglycerol Biosynthesis TG(16:0/20:3(8Z,11Z,14Z)/20:4(8Z,11Z,14Z,17Z)) (SMP0074133); De Novo Triacylglycerol Biosynthesis TG(16:0/20:3(8Z,11Z,14Z)/20:5(5Z,8Z,11Z,14Z,17Z)) (SMP0074134); De Novo Triacylglycerol Biosynthesis TG(16:0/20:3(8Z,11Z,14Z)/22:0) (SMP0074135); De Novo Triacylglycerol Biosynthesis TG(16:0/20:3(8Z,11Z,14Z)/22:1(13Z)) (SMP0074136); De Novo Triacylglycerol Biosynthesis TG(16:0/20:3(8Z,11Z,14Z)/22:2(13Z,16Z)) (SMP0074137); De Novo Triacylglycerol Biosynthesis TG(16:0/20:3(8Z,11Z,14Z)/22:4(7Z,10Z,13Z,16Z)) (SMP0074138); De Novo Triacylglycerol Biosynthesis TG(16:0/20:3(8Z,11Z,14Z)/22:5(4Z,7Z,10Z,13Z,16Z)) (SMP0074139); De Novo Triacylglycerol Biosynthesis TG(16:0/20:3(8Z,11Z,14Z)/22:5(7Z,10Z,13Z,16Z,19Z)) (SMP0074140); De Novo Triacylglycerol Biosynthesis TG(16:0/20:3(8Z,11Z,14Z)/22:6(4Z,7Z,10Z,13Z,16Z,19Z)) (SMP0074141); De Novo Triacylglycerol Biosynthesis TG(16:0/20:3(8Z,11Z,14Z)/24:0) (SMP0074142); De Novo Triacylglycerol Biosynthesis TG(16:0/20:3(8Z,11Z,14Z)/24:1(15Z)) (SMP0074143); De Novo Triacylglycerol Biosynthesis TG(16:0/20:4(5Z,8Z,11Z,14Z)/20:4(5Z,8Z,11Z,14Z)) (SMP0074144); De Novo Triacylglycerol Biosynthesis TG(16:0/20:4(5Z,8Z,11Z,14Z)/20:4(8Z,11Z,14Z,17Z)) (SMP0074145); De Novo Triacylglycerol Biosynthesis TG(16:0/20:4(5Z,8Z,11Z,14Z)/20:5(5Z,8Z,11Z,14Z,17Z)) (SMP0074146); De Novo Triacylglycerol Biosynthesis TG(16:0/20:4(5Z,8Z,11Z,14Z)/22:0) (SMP0074147); De Novo Triacylglycerol Biosynthesis TG(16:0/20:4(5Z,8Z,11Z,14Z)/22:1(13Z)) (SMP0074148); De Novo Triacylglycerol Biosynthesis TG(16:0/20:4(5Z,8Z,11Z,14Z)/22:2(13Z,16Z)) (SMP0074149); De Novo Triacylglycerol Biosynthesis TG(16:0/20:4(5Z,8Z,11Z,14Z)/22:4(7Z,10Z,13Z,16Z)) (SMP0074150); De Novo Triacylglycerol Biosynthesis TG(16:0/20:4(5Z,8Z,11Z,14Z)/22:5(4Z,7Z,10Z,13Z,16Z)) (SMP0074151); De Novo Triacylglycerol Biosynthesis TG(16:0/20:4(5Z,8Z,11Z,14Z)/22:5(7Z,10Z,13Z,16Z,19Z)) (SMP0074152); De Novo Triacylglycerol Biosynthesis TG(16:0/20:4(5Z,8Z,11Z,14Z)/22:6(4Z,7Z,10Z,13Z,16Z,19Z)) (SMP0074153); De Novo Triacylglycerol Biosynthesis TG(16:0/20:4(5Z,8Z,11Z,14Z)/24:0) (SMP0074154); De Novo Triacylglycerol Biosynthesis TG(16:0/20:4(5Z,8Z,11Z,14Z)/24:1(15Z)) (SMP0074155); De Novo Triacylglycerol Biosynthesis TG(16:0/20:4(8Z,11Z,14Z,17Z)/20:4(8Z,11Z,14Z,17Z)) (SMP0074156); De Novo Triacylglycerol Biosynthesis TG(16:0/20:4(8Z,11Z,14Z,17Z)/20:5(5Z,8Z,11Z,14Z,17Z)) (SMP0074157); De Novo Triacylglycerol Biosynthesis TG(16:0/20:4(8Z,11Z,14Z,17Z)/22:0) (SMP0074158); De Novo Triacylglycerol Biosynthesis TG(16:0/20:4(8Z,11Z,14Z,17Z)/22:1(13Z)) (SMP0074159); De Novo Triacylglycerol Biosynthesis TG(16:0/20:4(8Z,11Z,14Z,17Z)/22:2(13Z,16Z)) (SMP0074160); De Novo Triacylglycerol Biosynthesis TG(16:0/20:4(8Z,11Z,14Z,17Z)/22:4(7Z,10Z,13Z,16Z)) (SMP0074161); De Novo Triacylglycerol Biosynthesis TG(16:0/20:4(8Z,11Z,14Z,17Z)/22:5(4Z,7Z,10Z,13Z,16Z)) (SMP0074162); De Novo Triacylglycerol Biosynthesis TG(16:0/20:4(8Z,11Z,14Z,17Z)/22:5(7Z,10Z,13Z,16Z,19Z)) (SMP0074163); De Novo Triacylglycerol Biosynthesis TG(16:0/20:4(8Z,11Z,14Z,17Z)/22:6(4Z,7Z,10Z,13Z,16Z,19Z)) (SMP0074164); De Novo Triacylglycerol Biosynthesis TG(16:0/20:4(8Z,11Z,14Z,17Z)/24:0) (SMP0074165); De Novo Triacylglycerol Biosynthesis TG(16:0/20:4(8Z,11Z,14Z,17Z)/24:1(15Z)) (SMP0074166); De Novo Triacylglycerol Biosynthesis TG(16:0/20:5(5Z,8Z,11Z,14Z,17Z)/20:5(5Z,8Z,11Z,14Z,17Z)) (SMP0074167); De Novo Triacylglycerol Biosynthesis TG(16:0/20:5(5Z,8Z,11Z,14Z,17Z)/22:0) (SMP0074168); De Novo Triacylglycerol Biosynthesis TG(16:0/20:5(5Z,8Z,11Z,14Z,17Z)/22:1(13Z)) (SMP0074169); De Novo Triacylglycerol Biosynthesis TG(16:0/20:5(5Z,8Z,11Z,14Z,17Z)/22:2(13Z,16Z)) (SMP0074170); De Novo Triacylglycerol Biosynthesis TG(16:0/20:5(5Z,8Z,11Z,14Z,17Z)/22:4(7Z,10Z,13Z,16Z)) (SMP0074171); De Novo Triacylglycerol Biosynthesis TG(16:0/20:5(5Z,8Z,11Z,14Z,17Z)/22:5(4Z,7Z,10Z,13Z,16Z)) (SMP0074172); De Novo Triacylglycerol Biosynthesis TG(16:0/20:5(5Z,8Z,11Z,14Z,17Z)/22:5(7Z,10Z,13Z,16Z,19Z)) (SMP0074173); De Novo Triacylglycerol Biosynthesis TG(16:0/20:5(5Z,8Z,11Z,14Z,17Z)/22:6(4Z,7Z,10Z,13Z,16Z,19Z)) (SMP0074174); De Novo Triacylglycerol Biosynthesis TG(16:0/20:5(5Z,8Z,11Z,14Z,17Z)/24:0) (SMP0074175); De Novo Triacylglycerol Biosynthesis TG(16:0/20:5(5Z,8Z,11Z,14Z,17Z)/24:1(15Z)) (SMP0074176); De Novo Triacylglycerol Biosynthesis TG(16:0/22:0/22:0) (SMP0074177); De Novo Triacylglycerol Biosynthesis TG(16:0/22:0/22:1(13Z)) (SMP0074178); De Novo Triacylglycerol Biosynthesis TG(16:0/22:0/22:2(13Z,16Z)) (SMP0074179); De Novo Triacylglycerol Biosynthesis TG(16:0/22:0/22:4(7Z,10Z,13Z,16Z)) (SMP0074180); De Novo Triacylglycerol Biosynthesis TG(16:0/22:0/22:5(4Z,7Z,10Z,13Z,16Z)) (SMP0074181); De Novo Triacylglycerol Biosynthesis TG(16:0/22:0/22:5(7Z,10Z,13Z,16Z,19Z)) (SMP0074182); De Novo Triacylglycerol Biosynthesis TG(16:0/22:0/22:6(4Z,7Z,10Z,13Z,16Z,19Z)) (SMP0074183); De Novo Triacylglycerol Biosynthesis TG(16:0/22:0/24:0) (SMP0074184); De Novo Triacylglycerol Biosynthesis TG(16:0/22:0/24:1(15Z)) (SMP0074185); De Novo Triacylglycerol Biosynthesis TG(16:0/22:1(13Z)/22:1(13Z)) (SMP0074186); De Novo Triacylglycerol Biosynthesis TG(16:0/22:1(13Z)/22:2(13Z,16Z)) (SMP0074187); De Novo Triacylglycerol Biosynthesis TG(16:0/22:1(13Z)/22:4(7Z,10Z,13Z,16Z)) (SMP0074188); De Novo Triacylglycerol Biosynthesis TG(16:0/22:1(13Z)/22:5(4Z,7Z,10Z,13Z,16Z)) (SMP0074189); De Novo Triacylglycerol Biosynthesis TG(16:0/22:1(13Z)/22:5(7Z,10Z,13Z,16Z,19Z)) (SMP0074190); De Novo Triacylglycerol Biosynthesis TG(16:0/22:1(13Z)/22:6(4Z,7Z,10Z,13Z,16Z,19Z)) (SMP0074191); De Novo Triacylglycerol Biosynthesis TG(16:0/22:1(13Z)/24:0) (SMP0074192); De Novo Triacylglycerol Biosynthesis TG(16:0/22:1(13Z)/24:1(15Z)) (SMP0074193); De Novo Triacylglycerol Biosynthesis TG(16:0/22:2(13Z,16Z)/22:2(13Z,16Z)) (SMP0074194); De Novo Triacylglycerol Biosynthesis TG(16:0/22:2(13Z,16Z)/22:4(7Z,10Z,13Z,16Z)) (SMP0074195); De Novo Triacylglycerol Biosynthesis TG(16:0/22:2(13Z,16Z)/22:5(4Z,7Z,10Z,13Z,16Z)) (SMP0074196); De Novo Triacylglycerol Biosynthesis TG(16:0/22:2(13Z,16Z)/22:5(7Z,10Z,13Z,16Z,19Z)) (SMP0074197); De Novo Triacylglycerol Biosynthesis TG(16:0/22:2(13Z,16Z)/22:6(4Z,7Z,10Z,13Z,16Z,19Z)) (SMP0074198); De Novo Triacylglycerol Biosynthesis TG(16:0/22:2(13Z,16Z)/24:0) (SMP0074199); De Novo Triacylglycerol Biosynthesis TG(16:0/22:2(13Z,16Z)/24:1(15Z)) (SMP0074200); De Novo Triacylglycerol Biosynthesis TG(16:0/22:4(7Z,10Z,13Z,16Z)/22:4(7Z,10Z,13Z,16Z)) (SMP0074201); De Novo Triacylglycerol Biosynthesis TG(16:0/22:4(7Z,10Z,13Z,16Z)/22:5(4Z,7Z,10Z,13Z,16Z)) (SMP0074202); De Novo Triacylglycerol Biosynthesis TG(16:0/22:4(7Z,10Z,13Z,16Z)/22:5(7Z,10Z,13Z,16Z,19Z)) (SMP0074203); De Novo Triacylglycerol Biosynthesis TG(16:0/22:4(7Z,10Z,13Z,16Z)/22:6(4Z,7Z,10Z,13Z,16Z,19Z)) (SMP0074204); De Novo Triacylglycerol Biosynthesis TG(16:0/22:4(7Z,10Z,13Z,16Z)/24:0) (SMP0074205); De Novo Triacylglycerol Biosynthesis TG(16:0/22:4(7Z,10Z,13Z,16Z)/24:1(15Z)) (SMP0074206); De Novo Triacylglycerol Biosynthesis TG(16:0/22:5(4Z,7Z,10Z,13Z,16Z)/22:5(4Z,7Z,10Z,13Z,16Z)) (SMP0074207); De Novo Triacylglycerol Biosynthesis TG(16:0/22:5(4Z,7Z,10Z,13Z,16Z)/22:5(7Z,10Z,13Z,16Z,19Z)) (SMP0074208); De Novo Triacylglycerol Biosynthesis TG(16:0/22:5(4Z,7Z,10Z,13Z,16Z)/22:6(4Z,7Z,10Z,13Z,16Z,19Z)) (SMP0074209); De Novo Triacylglycerol Biosynthesis TG(16:0/22:5(4Z,7Z,10Z,13Z,16Z)/24:0) (SMP0074210); De Novo Triacylglycerol Biosynthesis TG(16:0/22:5(4Z,7Z,10Z,13Z,16Z)/24:1(15Z)) (SMP0074211); De Novo Triacylglycerol Biosynthesis TG(16:0/22:5(7Z,10Z,13Z,16Z,19Z)/22:5(7Z,10Z,13Z,16Z,19Z)) (SMP0074212); De Novo Triacylglycerol Biosynthesis TG(16:0/22:5(7Z,10Z,13Z,16Z,19Z)/22:6(4Z,7Z,10Z,13Z,16Z,19Z)) (SMP0074213); De Novo Triacylglycerol Biosynthesis TG(16:0/22:5(7Z,10Z,13Z,16Z,19Z)/24:0) (SMP0074214); De Novo Triacylglycerol Biosynthesis TG(16:0/22:5(7Z,10Z,13Z,16Z,19Z)/24:1(15Z)) (SMP0074215); De Novo Triacylglycerol Biosynthesis TG(16:0/22:6(4Z,7Z,10Z,13Z,16Z,19Z)/22:6(4Z,7Z,10Z,13Z,16Z,19Z)) (SMP0074216); De Novo Triacylglycerol Biosynthesis TG(16:0/22:6(4Z,7Z,10Z,13Z,16Z,19Z)/24:0) (SMP0074217); De Novo Triacylglycerol Biosynthesis TG(16:0/22:6(4Z,7Z,10Z,13Z,16Z,19Z)/24:1(15Z)) (SMP0074218); De Novo Triacylglycerol Biosynthesis TG(16:0/24:0/24:0) (SMP0074219); De Novo Triacylglycerol Biosynthesis TG(16:0/24:0/24:1(15Z)) (SMP0074220); De Novo Triacylglycerol Biosynthesis TG(16:0/24:1(15Z)/24:1(15Z)) (SMP0074221); De Novo Triacylglycerol Biosynthesis TG(16:1(9Z)/16:1(9Z)/16:1(9Z)) (SMP0074222); De Novo Triacylglycerol Biosynthesis TG(16:1(9Z)/16:1(9Z)/18:0) (SMP0074223); De Novo Triacylglycerol Biosynthesis TG(16:1(9Z)/16:1(9Z)/18:1(11Z)) (SMP0074224); De Novo Triacylglycerol Biosynthesis TG(16:1(9Z)/16:1(9Z)/18:1(9Z)) (SMP0074225); De Novo Triacylglycerol Biosynthesis TG(16:1(9Z)/16:1(9Z)/18:2(9Z,12Z)) (SMP0074226)

Protein: Dihydroxyacetone phosphate acyltransferase (gene GNPAT, UniProt A4IF87, BMDBP00212) (part 23 of 47)